Organism: Bos taurus
Type: enzyme
General function: Involved in purinergic nucleotide receptor activity, G-
Specific function: Receptor for lysophosphatidic acid (LPA), a mediator of diverse cellular activities.

## Pathways
Lysophosphatidic Acid LPA4 Signalling (SMP0108196); Lysophosphatidic Acid LPA5 Signalling (SMP0108198); Lysophosphatidic Acid LPA6 Signalling (SMP0108199)

## Associated metabolites
LPA(0:0/16:0); LPA(0:0/18:0); LPA(0:0/18:1(9Z)); LPA(0:0/18:2(9Z,12Z)); LPA(16:0/0:0); LPA(18:0/0:0); LPA(18:1(9Z)/0:0); LPA(18:2(9Z,12Z)/0:0); LPA(18:0e/0:0); LPA(P-16:0e/0:0)

Protein: Lysophosphatidic acid receptor 5 (gene LPAR5, UniProt Q3ZC80, BMDBP01573)